# Transferred to 1.7.2.1
EC 1.7.99.3
Class: Oxidoreductases > Acting on other nitrogenous compounds as donors > With unknown physiological acceptors

[Comment]
* Transferred entry: nitrite reductase. Now included with EC 1.7.2.1, nitrite reductase (NO-forming)

[History]
* EC 1.7.99.3 created 1961 as EC 1.6.6.5, transferred 1964 to EC 1.7.99.3, modified 1976, deleted 2002
